A compound

Properties
  Formula: C36H46N2O10
  Exact mass: 666.3152
  Mol weight: 666.76

Classification
  Phytochemical compounds > Alkaloids > Alkaloids derived by amination reactions > Terpenoid alkaloids

This compound is Barbinine.
KEGG compound C08662
Also called: Aconitan-14-one, 7,8-dihydroxy-20-ethyl-4-(((2-(3-methyl-2,5-dioxo-1-pyrrolidinyl)benzoyl)oxy)methyl)-1,6,16-trimethoxy-, (1-alpha,4(S),6-beta,16-beta)-

Cross-references
  CAS: 123497-99-4
  PubChem: 10855
  ChEBI: 2992
  KNApSAcK: C00001618
  J-GLOBAL: J672.132J
